OptFlux repository model iRsp1095: Demand reactions
Organism: an organism that the file does not name
3 reactions.

Boundary reactions, cytosol, leaves the system: Amylose; Poly-beta-hydroxybutyrate; 3,4,3',4'-Tetrahydrospirilloxanthin.